Sbk1 (SH3-binding kinase 1)
Mus musculus, PhosphoSitePlus kinase-substrate dataset

Notation: residue and position, then seven residues on each side, with modifiable residues in lower case

Substrates (1):
- Nr4a1 (nuclear receptor subfamily 4, group A, member 1): S344 KEVVRTDsLKGRRGR (in vivo and in vitro, human kinase)
